Arabidopsis thaliana: enzymatic reactions outside pathways, EC 1.14 (part 2 of 2)

Source: AraCyc

Reactions (part 2 of 2):
- a flavonoid + oxygen + NADPH + H+ => a 3'-hydroxy-flavonoid + H2O + NADP+ (EC 1.14.13.21; FLAVONOID-3-MONOOXYGENASE-RXN)
   enzyme: flavonoid 3'-monooxygenase, encoded by AT2G46660.1, AT3G61880.2; evidence: computational
   enzyme: Flavonoid 3'-monooxygenase, encoded by AT1G01190.2; evidence: computational
   enzyme: flavonoid 3'-monooxygenase, encoded by CYP75B1 (AT5G07990.1); evidence: author statement, experimental, PMID 11030432
- 6-hydroxynicotinate + NADH + 2 H+ + oxygen => 2,5-dihydroxypyridine + NAD+ + CO2 + H2O (EC 1.14.13.114; RXN-7573)
   enzyme: 6-hydroxynicotinate 3-monooxygenase, encoded by AT5G11330.1; evidence: computational
- 4-nitrocatechol + oxygen + NAD(P)H => 2-hydroxy-1,4-benzoquinone + nitrite + H2O + NAD(P)+ + H+ (EC 1.14.13.166; RXN-11965)
   enzyme: 4-nitrocatechol 4-monooxygenase, encoded by AT1G32975.1; evidence: computational
- 6-deoxocathasterone + oxygen + NADPH + H+ => 6-deoxotyphasterol + NADP+ + H2O (EC 1.14.13.112; RXN-11052)
   enzyme: 3-epi-6-deoxocathasterone 23-monooxygenase, encoded by CYP90D1 (AT3G13730.1), CYP90C1 (AT4G36380.1); evidence: computational
- 2,4-dichlorophenol + oxygen + NADPH + H+ => 3,5-dichlorocatechol + H2O + NADP+ (EC 1.14.13.20; 24-DICHLOROPHENOL-6-MONOOXYGENASE-RXN)
   enzyme: 2,4-dichlorophenol 6-monooxygenase, encoded by AT1G24340.1; evidence: computational
- fraxetin + a reduced [NADPH-hemoprotein reductase] + oxygen => sideretin (reduced form) + an oxidized [NADPH-hemoprotein reductase] + H2O (EC 1.14.14; RXN-20026)
   enzyme: fraxetin 5-monooxygenase, encoded by CYP82C4 (AT4G31940); evidence: experimental, PMID 29581584
- a (2R,3R)-dihydroflavonol + 2-oxoglutarate + oxygen <=> a flavonol + succinate + CO2 + H2O (EC 1.14.11.23; RXN-17679)
   enzyme: oxidoreductase, encoded by AT3G55970.1
   enzyme: AT5G63600.2, encoded by AT5G63600.2
   enzyme: AT5G48020.1, encoded by AT5G48020.1
   enzyme: AT5G63595.1, encoded by AT5G63595.1
   enzyme: AT5G43935.1, encoded by AT5G43935.1
   enzyme: AT5G63580.1, encoded by AT5G63580.1
   enzyme: flavonol synthase, encoded by FLS (AT5G08640.1)
   enzyme: AT5G63590.1, encoded by AT5G63590.1
- abietatriene + NADPH + H+ + oxygen => ferruginol + NADP+ + H2O (EC 1.14.13.190; RXN-16786)
   enzyme: AT1G13710.1, encoded by AT1G13710.1
- phytanoyl-CoA + 2-oxoglutarate + oxygen => 2-hydroxyphytanoyl-CoA + succinate + CO2 (EC 1.14.11.18; 1.14.11.18-RXN)
   enzyme: phytanoyl-CoA dioxygenase, encoded by AT2G01490.1; evidence: computational
- N3-methylcytosine + oxygen + 2-oxoglutarate => H+ + cytosine + CO2 + formaldehyde + succinate (EC 1.14.11.33; RXN0-985)
   enzyme: DNA oxidative demethylase, encoded by AT5G01780.2, AT3G14140.1, AT3G14160.1; evidence: computational
- H+ + (6aR,11aR)-3,9-dihydroxypterocarpan + NADPH + oxygen => (-)-glycinol + NADP+ + H2O (EC 1.14.13.28; RXN-4505)
   enzyme: 3,9-dihydroxypterocarpan 6a-monooxygenase, encoded by AT5G06905.1, AT2G42250.1, AT5G06900.1; evidence: computational
- a 14α-methylsteroid + 3 oxygen + 3 NADPH + 2 H+ => a Δ14steroid + formate + 4 H2O + 3 NADP+ (EC 1.14.13.70; RXN-13961)
   enzyme: sterol 14-demethylase, encoded by CYP51G1 (AT1G11680.1); evidence: computational
- dehydroabietadienal + NADPH + oxygen => dehydroabietate + NADP+ + H2O (EC 1.14.13; RXN-8534)
   enzyme: AT1G73340.1, encoded by AT1G73340.1; evidence: computational
- H+ + isopimaradienol + NADPH + oxygen => isopimaradiene-diol + NADP+ + H2O (EC 1.14.13; RXN-8536)
   enzyme: AT1G73340.1, encoded by AT1G73340.1; evidence: computational
- ent-kaurene + 3 oxygen + 3 NADPH + 2 H+ => ent-kaur-16-en-19-oate + 4 H2O + 3 NADP+ (EC 1.14.13.78; RXN-13190)
   enzyme: ent-kaurene oxidase, encoded by GA3 (AT5G25900.1); evidence: computational
- ferroheme b + 3 oxygen + 3 reduced [NADPH-hemoprotein reductase] + 2 H+ => biliverdin-IX-α + Fe2+ + carbon monoxide + 3 oxidized [NADPH-hemoprotein reductase] + 3 H2O (EC 1.14.14.18; HEME-OXYGENASE-DECYCLIZING-RXN)
   enzyme: heme oxygenase (decyclizing), encoded by AT2G26670.1, AT1G58300.1; evidence: experimental, PMID 16428602
   enzyme: heme oxygenase, encoded by AT2G26550.1; evidence: computational
   enzyme: heme oxygenase (decyclizing), encoded by AT1G69720.1; evidence: computational, experimental, PMID 16428602
- N1-methyladenine + oxygen + 2-oxoglutarate => adenine + CO2 + formaldehyde + succinate (EC 1.14.11.33; RXN0-984)
   enzyme: DNA oxidative demethylase, encoded by AT3G14160.1, AT5G01780.2, AT3G14140.1; evidence: computational
- 8-methoxypsoralen + a reduced [NADPH-hemoprotein reductase] + oxygen => 5-hydroxyxanthotoxin + an oxidized [NADPH-hemoprotein reductase] + H2O (EC 1.14.14; RXN-20028)
   enzyme: AT4G31950.1, encoded by AT4G31950.1
   enzyme: CYP82C4, gene not recorded; evidence: experimental, PMID 18291319. Note: 8-methoxypsoralen (8-MOP) is a therapeutic furanocoumarin, or psoralen, that is primarily found in plants belonging to the Apiaceae and Rutaceae families. 8-MOP has not been reported in Arabidopsis. The Arabidopsis P450s CYP82C2 and CYP82C4 were shown to be able to convert 8-MOP to 5-hydroxy 8-MOP.
   enzyme: 8-methoxypsoralen 5-monooxygenase, encoded by CYP82C4 (AT4G31940); evidence: experimental, PMID 18291319
   enzyme: CYP82C2, encoded by AT4G31970.1; evidence: experimental, PMID 18291319
- (2R,3S,4S)-leucocyanidin + 2-oxoglutarate + oxygen => H+ + cyanidin + succinate + CO2 + 2 H2O (EC 1.14.11.19; RXN-602)
   enzyme: leucoanthocyanidin dioxygenase, encoded by AT4G22880.1; evidence: experimental, PMID 11796114, 9112784
   enzyme: cyanidin synthase, encoded by AT4G22870.2; evidence: computational
- L-phenylalanine + 2 reduced [NADPH-hemoprotein reductase] + 2 oxygen => (E)-phenylacetaldoxime + 2 oxidized [NADPH-hemoprotein reductase] + 3 H2O + CO2 (EC 1.14.14; RXN-4602)
   enzyme: phenylalanine N-monooxygenase, encoded by AT5G35920.1; evidence: computational
   enzyme: L-phenylalanine N-monooxygenase, encoded by AT5G05260.1; Km L-phenylalanine 6.7 µM; evidence: experimental, PMID 10799553
   enzyme: L-phenylalanine N-monooxygenase, encoded by AT5G05260.2; evidence: computational
   enzyme: L-phenylalanine N-hydroxylase, encoded by AT5G35917.1; evidence: computational
- all-trans-β-carotene + 2 NADH + 2 H+ + 2 oxygen => zeaxanthin + 2 NAD+ + 2 H2O (EC 1.14.13.129; RXN1F-152)
   enzyme: β-ring hydroxylase, encoded by β-OHase 1 (AT4G25700.1); located in plastid; evidence: computational
   enzyme: β-ring hydroxylase, encoded by β-OHase 2 (AT5G52570.1); evidence: computational, experimental, PMID 11587509, 8798688
- 9'-cis-neoxanthin + oxygen => 5,6-epoxy-3-hydroxy-9-apo-β-caroten-9-one + 3,5-dihydroxy-6,7-didehydro-12'-apo-β-caroten-12'-al (EC 1.14.99; RXN-7894)
   enzyme: 9'-cis-neoxanthin oxygenase, encoded by CCD1 (AT3G63520.1); evidence: experimental, PMID 11316814
- lupeol + 3 NADPH + 3 oxygen + 3 H+ => betulinate + 3 NADP+ + 4 H2O + H+ (EC 1.14.13; RXN-13507)
   enzyme: lupeol 28-oxidase, encoded by AT5G36130.1; evidence: computational
- β-amyrin + NADPH + H+ + oxygen => 30-hydroxy-β-amyrin + NADP+ + H2O (EC 1.14.13; RXN-13489)
   enzyme: β-amyrin 30-monooxygenase, encoded by AT3G14690.2, AT3G14620.1, AT3G14640.2, AT3G14660.1, AT3G14680.1; evidence: computational
- linoleoyl-CoA + oxygen + 2 ferrocytochrome b5 + 2 H+ => γ-linolenoyl-CoA + 2 H2O + 2 ferricytochrome b5 (EC 1.14.19.3; 1.14.19.3-RXN)
   enzyme: linoleoyl-CoA desaturase, encoded by AT1G60660.1; evidence: computational
- (E)-2-methylbutanal oxime + a reduced [NADPH-hemoprotein reductase] + oxygen => 2-hydroxy-2-methylbutanenitrile + an oxidized [NADPH-hemoprotein reductase] + 2 H2O (EC 1.14.14; RXN-14132)
   enzyme: AT5G25120, encoded by AT5G25120.1; evidence: computational, experimental, PMID 22897443
   enzyme: AT5G57260, encoded by AT5G57260.1; evidence: computational
   enzyme: AT5G25180, encoded by AT5G25180.1; evidence: computational
   enzyme: AT5G25130, encoded by AT5G25130.1; evidence: computational
- laurate + NADPH + oxygen + H+ => 11-hydroxydodecanoate + NADP+ + H2O (EC 1.14.13; RXN-11340)
   enzyme: laurate hydroxylase, encoded by AT3G52970.2; evidence: computational
- magnesium-protoporphyrin IX 13-monomethyl ester + 3 NADPH + 2 H+ + 3 oxygen => 3,8-divinyl protochlorophyllide a + 3 NADP+ + 5 H2O (EC 1.14.13.81; RXN-13191)
   enzyme: magnesium-protoporphyrin IX monomethyl ester (oxidative) cyclase, encoded by CHL27 (AT3G56940.1); located in chloroplast thylakoid membrane; evidence: computational
   enzyme: magnesium-protoporphyrin IX monomethyl ester (oxidative) cyclase, encoded by AT5G58250.1; evidence: computational
- palmitoyl-CoA + NADPH + oxygen + H+ => 16-hydroxypalmitoyl-CoA + NADP+ + H2O (EC 1.14.13; RXN-1061)
   enzyme: fatty acid ω-hydroxylase, encoded by CYP94C1 (AT2G27690.1); evidence: experimental, PMID 17868380
   enzyme: CYP86A8 monooxygenase, encoded by CYP86A8 (AT2G45970.1); evidence: experimental, PMID 11493698
- β-amyrin + 3 NADPH + 3 oxygen + 2 H+ => oleanolate + 3 NADP+ + 4 H2O (EC 1.14.13.201; RXN-13509)
   enzyme: β-amyrin 28-oxidase, encoded by AT5G36110.1, AT5G36130.1, AT5G36140.1; evidence: computational
- 4,4-dimethyl-5α-cholest-7-en-3β-ol + 3 oxygen + 3 NAD(P)H + 2 H+ => 3β-hydroxy-4β-methyl-5α-cholest-7-ene-4α-carboxylate + 3 NAD(P)+ + 4 H2O (EC 1.14.13.72; RXN-13188)
   enzyme: 4,4-dimethyl-9β,19-cyclopropylsterol-4α-methyl oxidase, encoded by AT4G12110.1
   enzyme: methylsterol monooxygenase, encoded by AT2G29390.1, AT4G22756.1; evidence: computational
   enzyme: 4-α-methyl-δ7-sterol-4α-methyl oxidase, encoded by AT1G07420.1
   enzyme: Methylsterol monooxygenase, encoded by AT4G22755.1; evidence: computational
- geraniol + oxygen + NADPH + H+ => (6E)-8-hydroxygeraniol + NADP+ + H2O (EC 1.14.13.152; RXN-8197)
   enzyme: geraniol 10-hydroxylase, encoded by AT2G45570.1, AT1G33730.1, AT3G61040.1, AT3G61035.1, AT2G45580.1, AT1G33720.1; evidence: computational
   enzyme: geraniol 10-hydroxylase, encoded by AT2G45550.1; evidence: computational, experimental, PMID 23922465
   enzyme: geraniol 10-hydroxylase, encoded by AT2G45560.1; evidence: computational, PMID 23933465. Note: Recent experiments have shown this enzyme to lack this activity.
- a stearoyl-[acp] + a reduced electron acceptor + oxygen => an oleoyl-[acp] + an oxidized electron acceptor + 2 H2O (EC 1.14.19.2; 1.14.19.2-RXN)
   enzyme: acyl-[acyl-carrier-protein] desaturase, encoded by AT2G43710.2; evidence: computational
- 11α,30-dihydroxy-β-amyrin + NADPH + oxygen + H+ => 30-hydroxy-11-oxo-β-amyrin + NADP+ + 2 H2O (EC 1.14.19; RXN-13491)
   enzyme: 11α,30-dihydroxy-β-amyrin dehydrogenase, encoded by AT3G14660.1, AT3G14680.1, AT3G14620.1; evidence: computational
   enzyme: 11α-30-dihydroxy β-amyrin dehydrogenase, encoded by AT3G14690.2, AT3G14640.2; evidence: computational
- thymine + 2-oxoglutarate + oxygen => 5-hydroxymethyluracil + succinate + CO2 (EC 1.14.11.6; THYMINE-DIOXYGENASE-RXN)
   enzyme: thymine dioxygenase, encoded by AT3G46480.1, AT3G24340.1; evidence: computational
- H+ + pseudobaptigenin + NADPH + oxygen => 2'-hydroxypseudobaptigenin + NADP+ + H2O (EC 1.14.13.53; RXN-3765)
   enzyme: 4'-methoxyisoflavone 2'-hydroxylase, encoded by AT4G37330.1, AT4G37360.1, AT4G37340.1, AT4G37310.1, AT4G37370.1, AT3G28740.1; evidence: computational
- isopimaradienal + NADPH + oxygen => isopimaric acid + NADP+ + H2O (EC 1.14.13; RXN-8538)
   enzyme: AT1G73340.1, encoded by AT1G73340.1; evidence: computational
- n-octane + oxygen + 2 reduced rubredoxin + 2 H+ => 1-octanol + H2O + 2 oxidized rubredoxin (EC 1.14.15.3; ALKANE-1-MONOOXYGENASE-RXN)
   enzyme: alkane 1-monooxygenase, encoded by AT1G13150.1, AT1G13140.1, AT1G24540.1, AT3G26125.1; evidence: computational
   enzyme: alkane 1-monooxygenase, encoded by CYP86B1 (AT5G23190.1), CYP86A1 (AT5G58860.1); located in endoplasmic reticulum; evidence: computational
   enzyme: alkane hydroxylase, encoded by AT5G08250.2; evidence: computational
- 8'-apo-β-carotenal + oxygen => β-ionone + 4,9,13-trimethyltetradeca-2,4,6,8,10,12-hexaene-1,14-dial (EC 1.14.99; RXN-7897)
   enzyme: β-apo-8'-carotenal dioxygenase, encoded by CCD1 (AT3G63520.1); evidence: experimental, PMID 16459333
- (E)-4-hydroxyphenylacetaldehyde oxime + a reduced [NADPH-hemoprotein reductase] + oxygen => (S)-4-hydroxymandelonitrile + an oxidized [NADPH-hemoprotein reductase] + 2 H2O (EC 1.14.14.ak; 1.14.13.68-RXN)
   enzyme: 4-hydroxyphenylacetaldehyde oxime monooxygenase, encoded by AT3G26310.1, AT3G53305.1, AT2G02580.1, AT5G25140.1, AT3G26330.1, AT3G26300.1, AT3G26290.2, AT2G24180.1, AT3G26320.1; evidence: computational
- 2 ferrocytochrome b5 + oxygen + stearoyl-CoA + 2 H+ => 2 ferricytochrome b5 + oleoyl-CoA + 2 H2O (EC 1.14.19.1; 1.14.19.1-RXN)
   enzyme: stearoyl-CoA 9-desaturase, encoded by AT2G43710.2; evidence: experimental
- an organic molecule + a reduced [NADPH-hemoprotein reductase] + oxygen => an alcohol + an oxidized [NADPH-hemoprotein reductase] + H2O (EC 1.14.14.1; UNSPECIFIC-MONOOXYGENASE-RXN)
   enzyme: unspecific monooxygenase, encoded by CYP86A2 (AT4G00360.1), AT1G63710.1, CYP86A4 (AT1G01600.1), CYP86A8 (AT2G45970.1); evidence: computational
   enzyme: unspecific monooxygenase, encoded by CYP86A1 (AT5G58860.1); located in endoplasmic reticulum; evidence: computational
- 11-oxo-β-amyrin + 3 NADPH + 3 oxygen + 2 H+ => glycyrrhetinate + 3 NADP+ + 4 H2O (EC 1.14.13.173; RXN-13506)
   enzyme: 11-oxo-β-amyrin 30-oxidase, encoded by AT3G14680.1, AT3G14640.2, AT3G14690.2, AT3G14620.1, AT3G14660.1; evidence: computational
- formononetin + NADPH + H+ + oxygen => 2-hydroxyformononetin + NADP+ + H2O (EC 1.14.13.53; ISOFLAVONE-2-HYDROXYLASE-RXN)
   enzyme: 4'-methoxyisoflavone 2'-hydroxylase, encoded by AT3G28740.1; evidence: computational
- gibberellin A15 (closed lactone form) + oxygen + 2-oxoglutarate => gibberellin A37 (closed lactone form) + succinate + CO2 (EC 1.14.11; RXN-7680)
   enzyme: gibberellin 3-oxidase, encoded by GA3ox1 (AT1G15550.1); evidence: experimental, PMID 9625708
- ent-kaur-16-en-19-oate + 3 oxygen + 3 NADPH + 2 H+ => gibberellin A12 + 4 H2O + 3 NADP+ (EC 1.14.13.79; RXN-13189)
   enzyme: ent-kaurenoic acid oxidase, encoded by KAO2 (AT2G32440.1), KAO1 (AT1G05160.1); evidence: computational
- N,N-dimethylaniline + oxygen + NADPH + H+ => H2O + NADP+ + N,N-dimethylaniline-N-oxide (EC 1.14.13.8; 1.14.13.8-RXN)
   enzyme: flavin-containing monooxygenase, encoded by AT1G19250.1, GS-OX4 (AT1G62570.1), AT5G45180.1; evidence: computational
- 5,6-epoxy-3-hydroxy-12'-apo-β-caroten-12'-al + oxygen => 5,6-epoxy-3-hydroxy-9-apo-β-caroten-9-one + 4,9-dimethyldodeca-2,4,6,8,10-pentaene-1,12-dial (EC 1.14.99; RXN-7892)
   enzyme: 5,6-epoxy-3-hydroxy-12'-apo-β-caroten-12'-al dioxygenase, encoded by CCD1 (AT3G63520.1); evidence: experimental, PMID 11316814
- a [glycerolipid]-(11Z,14Z)-icosa-11,14-dienoate + oxygen + 2 ferrocytochrome b5 + 2 H+ => a [glycerolipid]-di-homo-γ-linolenate + 2 H2O + 2 ferricytochrome b5 (EC 1.14.19.4; RXN-16099)
   enzyme: sphingolipid delta-4 desaturase, encoded by AT3G61580.1
   enzyme: AT2G46210.1, encoded by AT2G46210.1
